1,6-anhydro-N-acetylmuramate degradation in Pseudomonas savastanoi pv. phaseolicola (strain 1448A / Race 6) (Pseudomonas syringae pv. phaseolicola (strain 1448A / Race 6))

Class: Amino-sugar metabolism

Member: Anhydro-N-acetylmuramic acid kinase, gene anmK (PSPPH_0686), UniProt Q48NN5, EC 2.7.1.170
  1,6-anhydro-N-acetyl-beta-muramate + ATP + H2O = N-acetyl-D-muramate 6-phosphate + ADP + H(+) [RHEA:24952]
  Evidence for the pathway: by sequence model
